Man3-GlcNAc4-Xyl-Fuc-Gal2-Proteins (cpd37081) in ModelSEED biochemistry

formula C77H127N6O55R2, charge 1; SMILES *[NH2+][C@@H](CC(=O)N[C@@H]1O[C@H](CO)[C@@H](O[C@@H]2O[C@H](CO)[C@@H](O[C@@H]3O[C@H](CO[C@H]4O[C@H](CO)[C@@H](O)[C@H](O)[C@@H]4O[C@H]4O[C@H](CO)[C@@H](O)[C@H](O[C@@H]5O[C@H](CO)[C@H](O)[C@H](O)[C@H]5O)[C@H]4NC(C)=O)[C@@H](O)[C@H](O[C@H]4O[C@H](CO)[C@@H](O)[C@H](O)[C@@H]4O[C@@H]4O[C@H](CO)[C@@H](O)[C@H](O[C@@H]5O[C@H](CO)[C@H](O)[C@H](O)[C@H]5O)[C@H]4NC(C)=O)[C@@H]3O[C@@H]3OC[C@@H](O)[C@H](O)[C@H]3O)[C@H](O)[C@H]2NC(C)=O)[C@H](O[C@@H]2O[C@@H](C)[C@@H](O)[C@@H](O)[C@@H]2O)[C@H]1NC(C)=O)C(*)=O

Synonyms: a beta-D-Gal-(1->3)-beta-D-GlcNAc-(1->2)-alpha-D-Man-(1->3)-[beta-D-Gal-(1->3)-beta-D-GlcNAc-(1->2)-alpha-D-Man-(1->6)]-[beta-D-Xyl-(1->2)]-beta-D-Man-(1->4)-beta-D-GlcNAc-(1->4)-[alpha-L-Fuc-(1->3)]-beta-D-GlcNAc-N-Asn-[protein]

MetaCyc Man3-GlcNAc4-Xyl-Fuc-Gal2-Proteins

Formed in:
- 2 UDP-D-galactopyranose + N4-N-ACETYL-BETA-D-GLUCOSAMINYL-XF <=> 2 UDP + 2 H+ + Man3-GlcNAc4-Xyl-Fuc-Gal2-Proteins (rxn44595)
Consumed in:
- 2 GDP-beta-L-fucose + Man3-GlcNAc4-Xyl-Fuc-Gal2-Proteins <=> 2 GDP + 2 H+ + Man3-GlcNAc4-Xyl-Fuc3-Gal2-Proteins (rxn44846)